Organism: Homo sapiens
Source: CORUM
Cell line: HeLa cells
Purification: affinity chromatography technology; coimmunoprecipitation; mass spectrometry studies of complexes; pull down
Reference: PMID 12628926

Subunits (6):
- HDAC3 (histone deacetylase 3): Histone deacetylase 3
- GPS2 (G protein pathway suppressor 2): G protein pathway suppressor 2
- TBL1XR1 (TBL1X/Y related 1): F-box-like/WD repeat-containing protein TBL1XR1
- NCOR1 (nuclear receptor corepressor 1): Nuclear receptor corepressor 1
- CORO2A (coronin 2A): Coronin-2A
- TBL1X (transducin beta like 1 X-linked): F-box-like/WD repeat-containing protein TBL1X

Complex: NCOR complex
Corepressors N-CoR and SMRT participate in diverse repression pathways and exist in large protein complexes including HDAC3, TBL1 and TBLR1. The purified N-CoR complex contains 10-12 associated proteins, including previously identified components and a novel actin-binding protein IR10. It is shown that TBL1/TBLR1 associates with N-CoR through two independent interactions: the N-terminal region and the C-terminal WD-40 repeats interact with the N-CoR RD1 and RD4 region, respectively. In vitro, TBL1/TBLR1 bind histones H2B and H4, and, importantly, repression by TBL1/TBLR1 correlates with their interaction with histones. By using specific small interference RNAs (siRNAs), the authors demonstrate that HDAC3 is essential, whereas TBL1 and TBLR1 are functionally redundant but essential for repression by unliganded thyroid hormone receptor.
Synonyms: NCOR1 complex
Functions: nucleus; DNA topological change; protein acetylation; protein deacetylation; negative regulation of DNA-templated transcription; chromosome organization
